Med11 (MGI:MGI:1913422)
GO-CAM causal activity model. Organism: Mus musculus.

Other statements:
- Med11 (part of mediator complex) [PMID 14638676]